Anserine
Mus musculus, Comparative Toxicogenomics Database, MeSH D000861

Effects on cell and tissue processes:
- [bisphenol A affects amino acid biosynthetic process] which results in decreased abundance of Anserine, in Liver (PMID 31778932)
- [2-chloroethyl ethyl sulfide affects metabolic process] which results in decreased abundance of Anserine, in Plasma (PMID 34534560)
- [Podophyllotoxin affects peptide metabolic process] which results in increased abundance of Anserine, in Heart (PMID 39706312)
- [tris(chloroethyl)phosphate affects peptide metabolic process] which results in increased abundance of Anserine, in Liver (PMID 35780845)
